Comparative proteomic analysis on chloroplast proteins provides new insights into the effects of low temperature in sugar beet
Comparative proteomic analysis on chloroplast proteins provides new insights into the effects of low temperature in sugar beet. Jiali Long, et al. Bot Stud. 2022 Dec;63:18. PMC9174413, F7

Schematic presentation of systematic chilling response mechanisms in chloroplast of sugar beet. Red and green letters represent proteins were significantly up- and down-regulated after chilling, respectively. Blue, red, yellow and purple arrows represent transport-related pathway, antioxidant pathway and H2O2 signal, translation from chloroplast DNA and starch metabolism, respectively. The dotted line represents the signal transduction pathway

Possible Homo sapiens genes, matched automatically to the figure's text: PRX, PC, CAT
